A biochemical reaction

## Equation
UDP-glucose + Ginsenoside Rd <=> UDP + Ginsenoside Rb1

## Compounds
* UDP (C00015, C9H14N2O12P2)
* UDP-glucose (C00029, C15H24N2O17P2)
* Ginsenoside Rb1 (C20713, C54H92O23)
* Ginsenoside Rd (C20725, C48H82O18)

## Substrate-product pairs
* UDP / UDP-glucose (RC00005)
* Ginsenoside Rb1 / Ginsenoside Rd (RC00059)

## Pathways
* Biosynthesis of various plant secondary metabolites (map00999)
* Biosynthesis of secondary metabolites (map01110)

The reaction described above: UDP-glucose:ginsenoside-Rd beta-1,6-glucosyltransferase
KEGG reaction R10607

## Enzymes
* ginsenoside Rd glucosyltransferase (EC 2.4.1.314)

## Cross-references
* RHEA: 20875
